Glycolysis in Oceanobacillus iheyensis (strain DSM 14371 / CIP 107618 / JCM 11309 / KCTC 3954 / HTE831)

Class: Carbohydrate degradation

Sub-pathway: D-glyceraldehyde 3-phosphate and glycerone phosphate from D-glucose
Step 2 of 4: Glucose-6-phosphate isomerase, gene pgi (OB2336), UniProt Q8ENY8, EC 5.3.1.9
  alpha-D-glucose 6-phosphate = beta-D-fructose 6-phosphate [RHEA:11816]
  Location: Cytoplasm
  Function: Catalyzes the reversible isomerization of glucose-6-phosphate to fructose-6-phosphate.
  Evidence for the pathway: by sequence model
Step 3 of 4: ATP-dependent 6-phosphofructokinase, gene pfkA (OB2172), UniProt Q8EPD6, EC 2.7.1.11
  beta-D-fructose 6-phosphate + ATP = beta-D-fructose 1,6-bisphosphate + ADP + H(+) [RHEA:16109]
  Cofactors: Mg(2+)
  Regulation: Allosterically activated by ADP and other diphosphonucleosides, and allosterically inhibited by phosphoenolpyruvate.
  Location: Cytoplasm
  Function: Catalyzes the phosphorylation of D-fructose 6-phosphate to fructose 1,6-bisphosphate by ATP, the first committing step of glycolysis.
  Evidence for the pathway: by sequence model
Step 4 of 4: Fructose-bisphosphate aldolase class 1, gene fda (OB3245), UniProt Q8ELI2, EC 4.1.2.13
  beta-D-fructose 1,6-bisphosphate = D-glyceraldehyde 3-phosphate + dihydroxyacetone phosphate [RHEA:14729]
  Evidence for the pathway: by sequence model

Sub-pathway: D-glyceraldehyde 3-phosphate from glycerone phosphate
Step 1 of 1: Triosephosphate isomerase, gene tpiA (OB2436), UniProt Q8ENP4, EC 5.3.1.1
  D-glyceraldehyde 3-phosphate = dihydroxyacetone phosphate [RHEA:18585]
  Location: Cytoplasm
  Function: Involved in the gluconeogenesis. Catalyzes stereospecifically the conversion of dihydroxyacetone phosphate (DHAP) to D-glyceraldehyde-3-phosphate (G3P).
  Evidence for the pathway: by sequence model

Sub-pathway: pyruvate from D-glyceraldehyde 3-phosphate
Step 2 of 5: Phosphoglycerate kinase, gene pgk (OB2437), UniProt Q8ENP3, EC 2.7.2.3
  (2R)-3-phosphoglycerate + ATP = (2R)-3-phospho-glyceroyl phosphate + ADP [RHEA:14801]
  Location: Cytoplasm
  Evidence for the pathway: by sequence model
Step 3 of 5: 2,3-bisphosphoglycerate-independent phosphoglycerate mutase, gene gpmI (OB2435), UniProt P59174, EC 5.4.2.12
  (2R)-2-phosphoglycerate = (2R)-3-phosphoglycerate [RHEA:15901]
  Cofactors: Mn(2+)
  Evidence for the pathway: by sequence model
Step 4 of 5: Enolase, gene eno (OB2434), UniProt Q8ENP5, EC 4.2.1.11
  (2R)-2-phosphoglycerate = phosphoenolpyruvate + H2O [RHEA:10164]
  Cofactors: Mg(2+)
  Location: Cytoplasm. Secreted. Cell surface
  Function: Catalyzes the reversible conversion of 2-phosphoglycerate (2-PG) into phosphoenolpyruvate (PEP). It is essential for the degradation of carbohydrates via glycolysis.
  Evidence for the pathway: by sequence model
